Lipoprotein biosynthesis (signal peptide cleavage) in Streptomyces avermitilis (strain ATCC 31267 / DSM 46492 / JCM 5070 / NBRC 14893 / NCIMB 12804 / NRRL 8165 / MA-4680)

Class: Protein modification

Member: Lipoprotein signal peptidase, gene lspA (SAV_6132), UniProt Q82AC7, EC 3.4.23.36
  Release of signal peptides from bacterial membrane prolipoproteins. Hydrolyzes -Xaa-Yaa-Zaa-|-(S,diacylglyceryl)Cys-, in which Xaa is hydrophobic (preferably Leu), and Yaa (Ala or Ser) and Zaa (Gly or Ala) have small, neutral side chains.
  Location: Cell membrane; Multi-pass membrane protein
  Function: This protein specifically catalyzes the removal of signal peptides from prolipoproteins.
  Evidence for the pathway: by sequence model
